A biochemical reaction

## Equation
Phenethylamine + Oxygen + H2O <=> Phenylacetaldehyde + Ammonia + Hydrogen peroxide

## Compounds
H2O (C00001, H2O)
Oxygen (C00007, O2)
Ammonia (C00014, NH3)
Hydrogen peroxide (C00027, H2O2)
Phenylacetaldehyde (C00601, C8H8O)
Phenethylamine (C05332, C8H11N)

## Pathways
Phenylalanine metabolism (map00360)

The reaction described above: phenethylamine:oxygen oxidoreductase (deaminating)
KEGG reaction R02613

## Enzymes
primary-amine oxidase (EC 1.4.3.21)
monoamine oxidase (EC 1.4.3.4)

## Orthologs
monoamine oxidase (MAO, aofH, K00274): human MAOA, MAOB
primary-amine oxidase (AOC3, AOC2, K00276): human AOC2, AOC3; Arabidopsis AT1G31670, AT1G31690, AT1G31710, CuAO1, AT2G42490, AT3G43670, AT4G12290, AO1; E. coli tynA

## Comment
Reaction class
RC00062  C00601_C05332
RC02755  C00007_C00027

## Cross-references
RHEA: 25268
